IKBKB: innate immunity interactions
Curated in InnateDB. Organism: Homo sapiens.

ARRB2 physically interacts with IKBKB (physical interaction). anti tag coimmunoprecipitation, epithelial cell, cervical cancer cell line, PMID 15173580
BID interacts with IKBKB (physical association). anti tag coimmunoprecipitation, epithelial cell, embryonic kidney cell line, PMID 21552281
BIRC3 interacts with IKBKB (physical association; BIRC3 dna). chromatin immunoprecipitation assays, PMID 15494311; cross-linking study, PMID 15494311
Complex of 3 interactors (phosphorylation; IKBKB as enzyme, NFKBIA as enzyme target). coimmunoprecipitation, kidney cell line, PMID 15024091
Complex of 3 interactors (phosphorylation; IKBKB as enzyme, NFKBIA as enzyme target, CHUK as enzyme). in-gel kinase assay, kidney cell line, PMID 16737960; in-gel kinase assay, B cell, B-lymphoma cell line, PMID 16023083
Complex of 3 interactors (physical association). anti tag coimmunoprecipitation, fibroblast, kidney cell line, PMID 11470788
Complex of 3 interactors (physical association). anti tag coimmunoprecipitation, kidney cell line, PMID 10356400
Complex of 3 interactors (physical association). anti tag coimmunoprecipitation, kidney cell line, PMID 16365431
Complex of 3 interactors (physical association). coimmunoprecipitation, T cell, T-lymphocyte cell line, PMID 15456791
Complex of 3 interactors (physical association). coimmunoprecipitation, fibroblast, kidney, PMID 12492477
Complex of 3 interactors (physical association). pull down, fibroblast, embryonic kidney cell line, PMID 24323043; anti bait coimmunoprecipitation, fibroblast, embryonic kidney cell line, PMID 24323043
Complex of 4 interactors (physical association). coimmunoprecipitation, epithelial cell, cervical cancer cell line, PMID 18362886
Complex of 4 interactors (physical association). coimmunoprecipitation, epithelial cell, prostate adenocarcinoma cell, PMID 18519641
Complex of 5 interactors (physical association). anti tag coimmunoprecipitation, epithelial cell, embryonic kidney cell line, PMID 21903422
Complex of 6 interactors (physical association). affinity chromatography technology, epithelial cell, embryonic kidney cell line, PMID 18949366
Complex of 7 interactors (physical association). anti tag coimmunoprecipitation, epithelial cell, embryonic kidney cell line, PMID 21903422
DNAJA3 physically interacts with IKBKB (physical interaction). gst pull down, epithelial cell, ovary, PMID 15601829
FLT3 interacts with IKBKB (physical association). coimmunoprecipitation, myeloid leukocyte, acute myeloid leukemia cell line, PMID 18670883
IKBKB interacts with CDC37 (physical association). coimmunoprecipitation, epithelial cell, cervical cancer cell line, PMID 11864612; pull down, PMID 11864612; affinity chromatography technology, PMID 11864612
IKBKB interacts with CHUK (physical association). anti tag coimmunoprecipitation, PMID 16319058; tandem affinity purification, PMID 14743216; anti bait coimmunoprecipitation, epithelial cell, cervical cancer cell line, PMID 11971985; affinity chromatography technology, PMID 9346485; affinity chromatography technology, PMID 10968790; affinity chromatography technology, PMID 9751060; affinity chromatography technology, PMID 21903422; affinity chromatography technology, PMID 20932476; affinity chromatography technology, PMID 9346241; affinity chromatography technology, PMID 10733566; affinity chromatography technology, PMID 17693255; affinity chromatography technology, PMID 12244103; affinity chromatography technology, PMID 21575199; affinity chromatography technology, PMID 12486103; affinity chromatography technology, PMID 16286467; anti tag coimmunoprecipitation, PMID 16129692; proximity ligation assay, PMID 25241761
IKBKB interacts with CHUK (physical association). coimmunoprecipitation, epithelial cell, cervical cancer cell line, PMID 9891086; coimmunoprecipitation, liver cell line, PMID 12351658; anti tag coimmunoprecipitation, epithelial cell, ovary, PMID 9721103; pull down, PMID 10968790; enzymatic study, PMID 11585904; pull down, PMID 9346484; coimmunoprecipitation, PMID 15856023; enzymatic study, PMID 21784860; enzymatic study, PMID 9914500; coimmunoprecipitation, PMID 9346485
IKBKB interacts with CHUK (physical association; IKBKB as enzyme). coimmunoprecipitation, epithelial cell, cervical cancer cell line, PMID 9891086; coimmunoprecipitation, liver cell line, PMID 12351658; anti tag coimmunoprecipitation, epithelial cell, ovary, PMID 9721103; pull down, PMID 10968790; enzymatic study, PMID 11585904; pull down, PMID 9346484; coimmunoprecipitation, PMID 15856023; enzymatic study, PMID 21784860; enzymatic study, PMID 9914500; coimmunoprecipitation, PMID 9346485
IKBKB interacts with CRKL (physical association). anti tag coimmunoprecipitation, epithelial cell, embryonic kidney cell line, PMID 24145029
IKBKB interacts with CSF2RA (physical association). two hybrid, PMID 17952117; proximity ligation assay, PMID 25241761
IKBKB interacts with CTNNAL1 (physical association). coimmunoprecipitation, epithelial cell, cervical cancer cell line, PMID 17952117; anti tag coimmunoprecipitation, epithelial cell, embryonic kidney cell line, PMID 17952117; two hybrid, PMID 17952117
IKBKB interacts with CUEDC2 (physical association). coimmunoprecipitation, epithelial cell, cervical cancer cell line, PMID 18362886; two hybrid, PMID 18362886; affinity chromatography technology, PMID 18362886
IKBKB interacts with FOXO3 (physical association). anti tag coimmunoprecipitation, epithelial cell, embryonic kidney cell line, PMID 22531926; affinity chromatography technology, PMID 15084260; proximity ligation assay, PMID 25241761
IKBKB interacts with HSPB1 (physical association). coimmunoprecipitation, epithelial cell, liver cancer cell, PMID 19331697; affinity chromatography technology, PMID 16840786
IKBKB interacts with IKBIP (physical association). two hybrid, PMID 17952117
IKBKB interacts with IKBKAP (physical association). anti tag coimmunoprecipitation, PMID 9751059; anti bait coimmunoprecipitation, PMID 9751059; affinity chromatography technology, PMID 9751059
IKBKB interacts with IKBKG (physical association). anti tag coimmunoprecipitation, PMID 16319058; anti bait coimmunoprecipitation, PMID 16938294; anti tag coimmunoprecipitation, PMID 17568778; anti tag coimmunoprecipitation, embryonic kidney cell line, PMID 14743216; affinity chromatography technology, PMID 20098747; affinity chromatography technology, PMID 15802604; affinity chromatography technology, PMID 11971985; affinity chromatography technology, PMID 9751060; affinity chromatography technology, PMID 18207244; affinity chromatography technology, PMID 22099304; affinity chromatography technology, PMID 21903422; affinity chromatography technology, PMID 20932476; affinity chromatography technology, PMID 19365808; affinity chromatography technology, PMID 19815509; affinity chromatography technology, PMID 16603398; affinity chromatography technology, PMID 19820708; affinity chromatography technology, PMID 19656241; affinity chromatography technology, PMID 11864612; affinity chromatography technology, PMID 12133833; affinity chromatography technology, PMID 16611882; affinity chromatography technology, PMID 20167598; affinity chromatography technology, PMID 12612076; affinity chromatography technology, PMID 16906147; affinity chromatography technology, PMID 20368414; affinity chromatography technology, PMID 15749833; affinity chromatography technology, PMID 17693255; affinity chromatography technology, PMID 12459277; affinity chromatography technology, PMID 16497931; affinity chromatography technology, PMID 18037881; affinity chromatography technology, PMID 16547522; affinity chromatography technology, PMID 17977820; affinity chromatography technology, PMID 22605335; affinity chromatography technology, PMID 21803029; affinity chromatography technology, PMID 18949366; affinity chromatography technology, PMID 18583959; affinity chromatography technology, PMID 12486103; affinity chromatography technology, PMID 18266467; affinity chromatography technology, PMID 22990857; affinity chromatography technology, PMID 17363973; affinity chromatography technology, PMID 17568778; protein array, PMID 20098747; pull down, epithelial cell, embryonic kidney cell line, PMID 20098747; anti tag coimmunoprecipitation, epithelial cell, embryonic kidney cell line, PMID 20098747; coimmunoprecipitation, fibroblast, skin, PMID 24369075; anti tag coimmunoprecipitation, PMID 16126728; anti tag coimmunoprecipitation, PMID 16129692; affinity chromatography technology, PMID 23986494; affinity chromatography technology, PMID 24469399; affinity chromatography technology, PMID 23131831
IKBKB interacts with MIR199A1 (transcriptional regulation; MIR199A1 rna, IKBKB rna). enzymatic study, epithelial cell, ovary cancer cell line, PMID 18408758
IKBKB interacts with NCOA3 (physical association). anti bait coimmunoprecipitation, epithelial cell, cervical cancer cell line, PMID 11971985; affinity chromatography technology, PMID 11971985; affinity chromatography technology, PMID 16051665
IKBKB interacts with NLRX1 (physical association). anti tag coimmunoprecipitation, epithelial cell, embryonic kidney cell line, PMID 21703539; affinity chromatography technology, PMID 21703539
IKBKB interacts with NOTCH1 (physical association). coimmunoprecipitation, epithelial cell, cervical cancer cell line, PMID 18560356
IKBKB interacts with RIPK1 (physical association). coimmunoprecipitation, epithelial cell, cervical cancer cell line, PMID 18362886
IKBKB interacts with RPS3 (physical association). anti tag coimmunoprecipitation, epithelial cell, embryonic kidney cell line, PMID 21399639; anti bait coimmunoprecipitation, T cell, T-lymphocyte cell line, PMID 21399639
IKBKB interacts with SASH1 (physical association). coimmunoprecipitation, epithelial cell, embryonic kidney cell line, PMID 23776175; affinity chromatography technology, PMID 23776175
IKBKB interacts with TANK (physical association). anti tag coimmunoprecipitation, kidney cell line, PMID 12133833
IKBKB interacts with TP53 (physical association). coimmunoprecipitation, epithelial cell, breast adenocarcinoma cell line, PMID 19883646; anti bait coimmunoprecipitation, PMID 19883646
IKBKB interacts with TSC1 (physical association). anti tag coimmunoprecipitation, PMID 17693255; affinity chromatography technology, PMID 17693255
IKBKB physically interacts with ARRB1 (physical interaction). anti tag coimmunoprecipitation, epithelial cell, cervical cancer cell line, PMID 15173580
IKBKB physically interacts with ATM (physical interaction). coimmunoprecipitation, kidney cell line, PMID 16497931
IKBKB physically interacts with CASP8 (physical interaction). anti tag coimmunoprecipitation, kidney cell line, PMID 11002417
IKBKB physically interacts with CSF2RA (physical interaction). two hybrid, PMID 12637324; coimmunoprecipitation, endothelial cell, umbilical vein endothelial cell line, PMID 12637324; fluorescent resonance energy transfer, PMID 12637324; pull down, PMID 12637324
IKBKB physically interacts with CTNNB1 (physical interaction). anti tag coimmunoprecipitation, fibroblast, kidney, PMID 11527961; gst pull down, PMID 11527961; pull down, PMID 11527961
IKBKB physically interacts with DOK1 (physical interaction). anti tag coimmunoprecipitation, kidney cell line, PMID 15574499; coimmunoprecipitation, B cell, B-lymphoblastoid cell line, PMID 15574499
IKBKB physically interacts with EIF2AK2 (physical interaction). gst pull down, PMID 16600570
IKBKB physically interacts with FANCA (physical interaction). two hybrid, PMID 12210728; anti tag coimmunoprecipitation, epithelial cell, cervical cancer cell line, PMID 12210728
IKBKB physically interacts with HSP90AA1 (physical interaction). coimmunoprecipitation, epithelial cell, colorectal adenocarcinoma cell line, PMID 16840786; coimmunoprecipitation, epithelial cell, cervical cancer cell line, PMID 11864612
IKBKB physically interacts with HSPA1A (physical interaction). coimmunoprecipitation, epithelial cell, colorectal adenocarcinoma cell line, PMID 16840786
IKBKB physically interacts with HSPB1 (physical interaction). coimmunoprecipitation, epithelial cell, colorectal adenocarcinoma cell line, PMID 16840786
IKBKB physically interacts with HSPD1 (physical interaction). coimmunoprecipitation, epithelial cell, colorectal adenocarcinoma cell line, PMID 16840786
IKBKB physically interacts with IKBKB (physical interaction). coimmunoprecipitation, epithelial cell, cervical cancer cell line, PMID 9891086; enzymatic study, PMID 11585904; enzymatic study, PMID 10807933; coimmunoprecipitation, PMID 9346485; pull down, PMID 9721103; enzymatic study, PMID 9914500; enzymatic study, PMID 17939994; enzymatic study, PMID 24611898; enzymatic study, PMID 24912152
IKBKB physically interacts with IRAK1 (physical interaction). coimmunoprecipitation, kidney cell line, PMID 11096118; coimmunoprecipitation, kidney cell line, PMID 18180283
IKBKB physically interacts with IRS1 (physical interaction). anti tag coimmunoprecipitation, kidney cell line, PMID 12351658
IKBKB physically interacts with IRS2 (physical interaction). anti tag coimmunoprecipitation, kidney cell line, PMID 12351658
IKBKB physically interacts with Ikbkg (physical interaction). anti tag coimmunoprecipitation, kidney cell line, PMID 15572679
IKBKB physically interacts with MAP3K1 (physical interaction). anti tag coimmunoprecipitation, fibroblast, kidney, PMID 9819420; enzymatic study, PMID 11057907; enzymatic study, PMID 9819420; enzymatic study, PMID 16286467
IKBKB physically interacts with MAP3K11 (physical interaction). anti tag coimmunoprecipitation, kidney cell line, PMID 10713178; enzymatic study, PMID 10713178
IKBKB physically interacts with MAP3K13 (physical interaction). coimmunoprecipitation, fibroblast, kidney, PMID 12492477
IKBKB physically interacts with MAP3K14 (physical interaction). anti tag coimmunoprecipitation, kidney cell line, PMID 11278268; anti tag coimmunoprecipitation, kidney cell line, PMID 10713178; pull down, PMID 11278268; enzymatic study, PMID 16286467; coimmunoprecipitation, PMID 9346485
IKBKB physically interacts with MAP3K3 (physical interaction). anti tag coimmunoprecipitation, kidney cell line, PMID 15572679
IKBKB physically interacts with MAP3K7 (physical interaction). anti tag coimmunoprecipitation, epithelial cell, cervical cancer cell line, PMID 10187861; anti tag coimmunoprecipitation, kidney cell line, PMID 10807933; enzymatic study, PMID 20932476; enzymatic study, PMID 18456659; enzymatic study, PMID 17363905; enzymatic study, PMID 24270572
IKBKB physically interacts with MAVS (physical interaction). anti tag coimmunoprecipitation, kidney cell line, PMID 18207245
IKBKB physically interacts with NFKBIE (physical interaction; NFKBIE dna). surface plasmon resonance, PMID 10320352
IKBKB physically interacts with NLRP2 (physical interaction). anti tag coimmunoprecipitation, embryonic kidney cell line, PMID 15456791
IKBKB physically interacts with PEBP1 (physical interaction). anti tag coimmunoprecipitation, fibroblast, kidney, PMID 11585904
IKBKB physically interacts with PPM1B (physical interaction). anti tag coimmunoprecipitation, kidney cell line, PMID 14585847; coimmunoprecipitation, epithelial cell, cervical cancer cell line, PMID 14585847; enzymatic study, PMID 14585847
IKBKB physically interacts with PRKCQ (physical interaction). coimmunoprecipitation, CD4-positive, alpha-beta T cell, peripheral blood, PMID 11120819; coimmunoprecipitation, PMID 15802604
IKBKB physically interacts with PYCARD (physical interaction). coimmunoprecipitation, monocyte, peripheral blood, PMID 12486103
IKBKB physically interacts with PYDC1 (physical interaction). anti tag coimmunoprecipitation, embryonic kidney cell line, PMID 12656673
IKBKB physically interacts with REL (physical interaction; IKBKB as enzyme, REL as enzyme target). in-gel kinase assay, PMID 16888014
IKBKB physically interacts with SGK1 (physical interaction). coimmunoprecipitation, epithelial cell, breast adenocarcinoma cell line, PMID 15695387
IKBKB physically interacts with TRAF2 (physical interaction). coimmunoprecipitation, T cell, T-lymphocyte cell line, PMID 10795740; pull down, PMID 19150425; pull down, PMID 11359906; pull down, PMID 23007157
IKBKB physically interacts with TRIM27 (physical interaction). anti tag coimmunoprecipitation, kidney cell line, PMID 16393995; enzymatic study, PMID 16393995
IKBKB physically interacts with TRPC4AP (physical interaction). gst pull down, PMID 14585990; anti tag coimmunoprecipitation, fibroblast, kidney, PMID 14585990
IKBKB physically interacts with TSC1 (physical interaction). coimmunoprecipitation, epithelial cell, breast adenocarcinoma cell line, PMID 17693255; pull down, PMID 17693255; anti bait coimmunoprecipitation, PMID 17693255; protein kinase assay, PMID 17693255
IKBKG interacts with IKBKB (physical association). coimmunoprecipitation, epithelial cell, embryonic kidney cell line, PMID 19820708
IKBKG physically interacts with IKBKB (physical interaction). anti tag coimmunoprecipitation, kidney cell line, PMID 12133833; coimmunoprecipitation, T cell, T-lymphocyte cell line, PMID 16603398
IKBKG physically interacts with IKBKB (physical interaction). gst pull down, PMID 10968790; gst pull down, PMID 18037881; anti tag coimmunoprecipitation, PMID 12612076; x-ray crystallography, PMID 18462684; tandem affinity purification, PMID 14743216; anti tag coimmunoprecipitation, epithelial cell, cervical cancer cell line, PMID 11583588; two hybrid, PMID 20098747; pull down, PMID 20098747; coimmunoprecipitation, PMID 15802604; anti bait coimmunoprecipitation, PMID 19666608; anti bait coimmunoprecipitation, PMID 19706536; pull down, PMID 12612076; pull down, PMID 10980203; pull down, PMID 19422324; pull down, PMID 15184390; pull down, PMID 17000764; unspecified method, PMID 16583354; enzymatic study, PMID 17977820; pull down, PMID 18266324; anti bait coimmunoprecipitation, PMID 20368414; anti tag coimmunoprecipitation, PMID 21423167; pull down, PMID 23506214; pull down, PMID 24266532; pull down, PMID 24240172
IL8 interacts with IKBKB (physical association; IL8 dna). chromatin immunoprecipitation assays, PMID 15494311; cross-linking study, PMID 15494311
LTBR interacts with IKBKB (physical association). coimmunoprecipitation, epithelial cell, cervical cancer cell line, PMID 15743811
MLST8 interacts with IKBKB (physical association). coimmunoprecipitation, epithelial cell, embryonic kidney cell line, PMID 18755269
NFKB1 physically interacts with IKBKB (physical interaction). anti tag coimmunoprecipitation, kidney cell line, PMID 10469655; enzymatic study, PMID 11158290; enzymatic study, PMID 11976329
NFKBIA physically interacts with IKBKB (physical interaction). in-gel kinase assay, epithelial cell, cervical cancer cell line, PMID 12429743; surface plasmon resonance, PMID 10320352; tandem affinity purification, PMID 14743216; enzymatic study, PMID 12054687; pull down, PMID 9891086; enzymatic study, PMID 9346485; pull down, PMID 9751059; unspecified method, PMID 15084260; unspecified method, PMID 15808510; unspecified method, PMID 9346485; protein kinase assay, PMID 19196987; enzymatic study, PMID 9689078; enzymatic study, PMID 18981174; enzymatic study, PMID 16611882; enzymatic study, PMID 12411322; enzymatic study, PMID 11080499; enzymatic study, PMID 12943667; enzymatic study, PMID 20449947; enzymatic study, PMID 17079871; enzymatic study, PMID 12709429; enzymatic study, PMID 9721103; enzymatic study, PMID 9914500; enzymatic study, PMID 15125834; enzymatic study, PMID 22990857; enzymatic study, PMID 20434986; enzymatic study, PMID 17363905; enzymatic study, PMID 16319058; enzymatic study, PMID 16286467; protein kinase assay, PMID 21423167; enzymatic study, PMID 24611898; enzymatic study, PMID 24469399; enzymatic study, PMID 23816567; enzymatic study, PMID 24912152; enzymatic study, PMID 18519641
NFKBIA physically interacts with IKBKB (physical interaction; IKBKB as enzyme, NFKBIA as enzyme target). in-gel kinase assay, epithelial cell, cervical cancer cell line, PMID 12429743; surface plasmon resonance, PMID 10320352; tandem affinity purification, PMID 14743216; enzymatic study, PMID 12054687; pull down, PMID 9891086; enzymatic study, PMID 9346485; pull down, PMID 9751059; unspecified method, PMID 15084260; unspecified method, PMID 15808510; unspecified method, PMID 9346485; protein kinase assay, PMID 19196987; enzymatic study, PMID 9689078; enzymatic study, PMID 18981174; enzymatic study, PMID 16611882; enzymatic study, PMID 12411322; enzymatic study, PMID 11080499; enzymatic study, PMID 12943667; enzymatic study, PMID 20449947; enzymatic study, PMID 17079871; enzymatic study, PMID 12709429; enzymatic study, PMID 9721103; enzymatic study, PMID 9914500; enzymatic study, PMID 15125834; enzymatic study, PMID 22990857; enzymatic study, PMID 20434986; enzymatic study, PMID 17363905; enzymatic study, PMID 16319058; enzymatic study, PMID 16286467; protein kinase assay, PMID 21423167; enzymatic study, PMID 24611898; enzymatic study, PMID 24469399; enzymatic study, PMID 23816567; enzymatic study, PMID 24912152; enzymatic study, PMID 18519641
NFKBIB physically interacts with IKBKB (physical interaction). surface plasmon resonance, PMID 10320352; anti tag coimmunoprecipitation, fibroblast, kidney cell line, PMID 11470788; enzymatic study, PMID 9346485; unspecified method, PMID 9346485; enzymatic study, PMID 9689078
NLRC5 interacts with IKBKB (physical association). affinity chromatography technology, PMID 20434986; anti tag coimmunoprecipitation, epithelial cell, embryonic kidney cell line, PMID 26620909
Phosphorylation of Nfkbia by IKBKB (phosphorylation; Nfkbia as enzyme target, IKBKB as enzyme). in-gel kinase assay, kidney cell line, PMID 15601829
Phosphorylation of Nfkbib by IKBKB (phosphorylation; IKBKB as enzyme, Nfkbib as enzyme target). in-gel kinase assay, PMID 15024091
Phosphorylation of IKBKB by IKBKB (phosphorylation reaction; IKBKB as enzyme, IKBKB as enzyme target). protein kinase assay, PMID 21399639
Phosphorylation of IKBKB by IKBKB (phosphorylation; IKBKB as enzyme, IKBKB as enzyme target). in-gel kinase assay, PMID 12351658; in-gel kinase assay, PMID 10807933
Phosphorylation of IKBKB by PLK1 (phosphorylation reaction; PLK1 as enzyme, IKBKB as enzyme target). protein kinase assay, epithelial cell, cervical cancer cell line, PMID 18957422
Phosphorylation of IKBKB by MAP3K1 (phosphorylation; IKBKB as enzyme target, MAP3K1 as enzyme). in-gel kinase assay, PMID 9819420
Phosphorylation of TBK1 by IKBKB (phosphorylation reaction; IKBKB as enzyme, TBK1 as enzyme target). in-gel kinase assay, epithelial cell, ovary, PMID 14560022; protein kinase assay, PMID 21138416; in-gel kinase assay, PMID 21138416
Phosphorylation of IKBKB by TBK1 (phosphorylation reaction; TBK1 as enzyme, IKBKB as enzyme target). in-gel kinase assay, epithelial cell, ovary, PMID 14560022; protein kinase assay, PMID 21138416; in-gel kinase assay, PMID 21138416
Phosphorylation of IKBKB by PPM1B (dephosphorylation; IKBKB as enzyme target, PPM1B as enzyme). in gel phosphatase assay, PMID 14585847
Phosphorylation of IKBKB by MAP3K11 (phosphorylation; IKBKB as enzyme target, MAP3K11 as enzyme). in-gel kinase assay, PMID 10713178
Phosphorylation of IKBKB by TSC1 (phosphorylation reaction; IKBKB as enzyme target, TSC1 as enzyme). in-gel kinase assay, kidney cell line, PMID 17693255
Phosphorylation of IKBKB by MAP3K7 (phosphorylation; MAP3K7 as enzyme, IKBKB as enzyme target). in-gel kinase assay, PMID 11460167
Phosphorylation of IKBKB by SGK1 (phosphorylation; IKBKB as enzyme target, SGK1 as enzyme). in-gel kinase assay, PMID 15695387
Phosphorylation of CTNNB1 by IKBKB (phosphorylation; IKBKB as enzyme, CTNNB1 as enzyme target). in-gel kinase assay, PMID 11527961
Phosphorylation of NFKB1 by IKBKB (phosphorylation; IKBKB as enzyme, NFKB1 as enzyme target). in-gel kinase assay, PMID 11158290; in-gel kinase assay, PMID 10469655; in-gel kinase assay, PMID 10835356
Phosphorylation of NFKBIA by IKBKB (phosphorylation reaction; IKBKB as enzyme, NFKBIA as enzyme target). protein kinase assay, PMID 21399639
Phosphorylation (phosphorylation; IKBKB as enzyme). in-gel kinase assay, PMID 11527961; in-gel kinase assay, PMID 11158290; in-gel kinase assay, PMID 15574499; in-gel kinase assay, PMID 10807933; in-gel kinase assay, epithelial cell, cervical cancer cell line, PMID 10085062; in-gel kinase assay, epithelial cell, prostate adenocarcinoma cell, PMID 15856023; in-gel kinase assay, PMID 10527519; in-gel kinase assay, kidney cell line, PMID 16737960; in-gel kinase assay, epithelial cell, pancreatic cancer cell line, PMID 11368781; in-gel kinase assay, squamous epithelial cell, neck squamous cell carcinoma cell line, PMID 16818647; in-gel kinase assay, gastric adenocarcinoma cell line, PMID 10889159; protein kinase assay, epithelial cell, ovary, PMID 9721103; in-gel kinase assay, PMID 16888014; protein kinase assay, PMID 22037600
Phosphorylation of NFKBIA by IKBKB (phosphorylation; IKBKB as enzyme, NFKBIA as enzyme target). in-gel kinase assay, PMID 11527961; in-gel kinase assay, PMID 11158290; in-gel kinase assay, PMID 15574499; in-gel kinase assay, PMID 10807933; in-gel kinase assay, epithelial cell, cervical cancer cell line, PMID 10085062; in-gel kinase assay, epithelial cell, prostate adenocarcinoma cell, PMID 15856023; in-gel kinase assay, PMID 10527519; in-gel kinase assay, kidney cell line, PMID 16737960; in-gel kinase assay, epithelial cell, pancreatic cancer cell line, PMID 11368781; in-gel kinase assay, squamous epithelial cell, neck squamous cell carcinoma cell line, PMID 16818647; in-gel kinase assay, gastric adenocarcinoma cell line, PMID 10889159; protein kinase assay, epithelial cell, ovary, PMID 9721103; in-gel kinase assay, PMID 16888014; protein kinase assay, PMID 22037600
Phosphorylation of FANCA by IKBKB (phosphorylation; IKBKB as enzyme, FANCA as enzyme target). in-gel kinase assay, PMID 12210728
Phosphorylation of DOK1 by IKBKB (phosphorylation; IKBKB as enzyme, DOK1 as enzyme target). in-gel kinase assay, PMID 15574499
Phosphorylation of RPS3 by IKBKB (phosphorylation reaction; IKBKB as enzyme, RPS3 as enzyme target). protein kinase assay, PMID 21399639
Phosphorylation of TRIM27 by IKBKB (phosphorylation; IKBKB as enzyme, TRIM27 as enzyme target). in-gel kinase assay, PMID 16393995
Phosphorylation of YWHAB by IKBKB (phosphorylation; YWHAB as enzyme target, IKBKB as enzyme). in-gel kinase assay, endothelial cell, umbilical vein endothelial cell line, PMID 16024783
Phosphorylation of IKBKE by IKBKB (phosphorylation reaction; IKBKB as enzyme, IKBKE as enzyme target). protein kinase assay, PMID 21138416; in-gel kinase assay, PMID 21138416
Phosphorylation of IKBKB by IKBKE (phosphorylation reaction; IKBKE as enzyme, IKBKB as enzyme target). protein kinase assay, PMID 21138416; in-gel kinase assay, PMID 21138416
Phosphorylation of IKBKG by IKBKB (phosphorylation; IKBKB as enzyme, IKBKG as enzyme target, IKBKG as phospho acceptor). in-gel kinase assay, PMID 12351658
Phosphorylation of IRS1 by IKBKB (phosphorylation; IKBKB as enzyme, IRS1 as enzyme target). in-gel kinase assay, PMID 12351658
Phosphorylation of TNFAIP3 by IKBKB (phosphorylation; IKBKB as enzyme, TNFAIP3 as enzyme target). in-gel kinase assay, embryonic kidney cell line, PMID 17709380
STAP2 physically interacts with IKBKB (physical interaction). anti tag coimmunoprecipitation, kidney cell line, PMID 16365431; coimmunoprecipitation, monocyte, peripheral blood, PMID 16365431; pull down, PMID 16365431
TICAM1 physically interacts with IKBKB (physical interaction). anti tag coimmunoprecipitation, kidney cell line, PMID 14739303
TNFRSF1A interacts with IKBKB (physical association). affinity chromatography technology, PMID 10755617; affinity chromatography technology, PMID 11821416; affinity chromatography technology, PMID 21331078; affinity chromatography technology, PMID 21724995; affinity chromatography technology, PMID 18949366; coimmunoprecipitation, monocyte, histiocytic lymphoma cell, PMID 23815148; proximity ligation assay, PMID 25241761
TNFRSF1A physically interacts with IKBKB (physical interaction). coimmunoprecipitation, epithelial cell, cervical cancer cell line, PMID 10755617; enzymatic study, PMID 11002417; enzymatic study, PMID 21724995; pull down, PMID 21724995
TRAF2 interacts with IKBKB (physical association). coimmunoprecipitation, kidney cell line, PMID 19150425; anti tag coimmunoprecipitation, PMID 19150425; pull down, PMID 19150425; affinity chromatography technology, PMID 18362886; affinity chromatography technology, PMID 19150425; affinity chromatography technology, PMID 20449947; affinity chromatography technology, PMID 23007157; proximity ligation assay, PMID 25241761